(2E)-octenoyl-CoA + H2O = 3-hydroxyoctanoyl-CoA
Rhea reaction RHEA:46348

Left side:
- (2E)-octenoyl-CoA [trans-oct-2-enoyl-CoA(4−)]: CHEBI:62242; formula C29H44N7O17P3S, charge -4; SMILES CCCCC/C=C/C(=O)SCCNC(=O)CCNC(=O)[C@H](O)C(C)(C)COP(=O)([O-])OP(=O)([O-])OC[C@H]1O[C@@H](n2cnc3c(N)ncnc32)[C@H](O)[C@@H]1OP(=O)([O-])[O-]
- H2O [water]: CHEBI:15377; formula H2O, charge 0; SMILES O
Right side:
- 3-hydroxyoctanoyl-CoA [3-hydroxyoctanoyl-CoA(4−)]: CHEBI:86040; formula C29H46N7O18P3S, charge -4; SMILES CCCCCC(O)CC(=O)SCCNC(=O)CCNC(=O)[C@H](O)C(C)(C)COP(=O)([O-])OP(=O)([O-])OC[C@H]1O[C@@H](n2cnc3c(N)ncnc32)[C@H](O)[C@@H]1OP(=O)([O-])[O-]
Reaction SMILES (left to right): CCCCC/C=C/C(=O)SCCNC(=O)CCNC(=O)[C@H](O)C(C)(C)COP(=O)([O-])OP(=O)([O-])OC[C@H]1O[C@@H](N2C=NC3=C2N=CN=C3N)[C@H](O)[C@@H]1OP(=O)([O-])[O-].[H]O[H]>>CCCCCC(O)CC(=O)SCCNC(=O)CCNC(=O)[C@H](O)C(C)(C)COP(=O)([O-])OP(=O)([O-])OC[C@H]1O[C@@H](N2C=NC3=C2N=CN=C3N)[C@H](O)[C@@H]1OP(=O)([O-])[O-]
Status: approved, chemically balanced.
Gene Ontology function: GO:0018812 3-hydroxyacyl-CoA dehydratase activity
Specific form of: a 3-hydroxy-fatty acyl-CoA = a (2E)-enoyl-CoA + H2O (RHEA:33767)
General form of 2 reaction(s):
- (3S)-hydroxyoctanoyl-CoA = (2E)-octenoyl-CoA + H2O (RHEA:31199)
- (2E)-octenoyl-CoA + H2O = (3R)-hydroxyoctanoyl-CoA (RHEA:40187)

Enzymes curated in Swiss-Prot (2 proteins, 1 organisms):
- Mycobacterium tuberculosis (strain ATCC 25618 / H37Rv): chsH1, 3-oxo-4,17-pregnadiene-20-carboxyl-CoA hydratase beta subunit (I6XHI0; experimental; PMID:25203216); chsH2, 3-oxo-4,17-pregnadiene-20-carboxyl-CoA hydratase alpha subunit (I6YGF8; experimental; PMID:25203216)

Literature: PMID:32649175, PMID:25203216
